gutM regulon
Escherichia coli str. K-12 substr. MG1655, Abasy Atlas

Regulator gene: b2706, DNA-binding transcriptional activator GutM

Activated targets (7):
- srlB (b2704), sorbitol PTS permease - SrlB subunit: strong evidence
- srlA (b2702), sorbitol PTS permease - SrlA subunit: strong evidence
- srlE (b2703), sorbitol PTS permease - SrlE subunit: strong evidence
- srlD (b2705), SrlD: strong evidence
- gutQ (b2708), D-arabinose 5-phosphate isomerase: strong evidence
- srlR (b2707), GutR DNA-binding transcriptional repressor: strong evidence
- gutM (b2706), GutM DNA-binding transcriptional activator: strong evidence
